Organism: Homo sapiens

Regulation collected from pathway and interaction resources:
1. RSPO1 (R-spondin-1) inhibits [this gene product] [CellCall, CellTalkDB, Cellinker, Fantom5, HINT, IntAct, KEGG, Lit-BM-17, Ramilowski2015, SIGNOR, connectomeDB2020, iTALK, talklr; PMID 24349440, 29405118, 22575959, 24050775, 24165923, 25504990, 29752411, 23151663]
2. RSPO2 (R-spondin-2) acts on [this gene product] [BioGRID, CellCall, CellTalkDB, Cellinker, HINT, Lit-BM-17, connectomeDB2020; PMID 28600110, 26123262, 29405118, 29769720, 24050775, 25504990, 29752411]
3. RSPO3 (R-spondin-3) acts on [this gene product] [CellCall, Cellinker, HINT, Lit-BM-17; PMID 29405118, 29769720, 24050775, 25504990, 29752411]
4. BIRC6+RPS27A complex activates [this gene product] [SIGNOR; PMID 34199813]
5. BIRC6+UBA52 complex activates [this gene product] [SIGNOR; PMID 34199813]
6. BIRC6+UBB complex activates [this gene product] [SIGNOR; PMID 34199813]
7. BIRC6+UBC complex activates [this gene product] [SIGNOR; PMID 34199813]
8. PTPRK (Receptor-type tyrosine-protein phosphatase kappa) activates [this gene product] [SIGNOR; PMID 31934854]
9. RPS27A+UBE2A complex activates [this gene product] [SIGNOR; PMID 34199813]
10. RPS27A+UBE2B complex activates [this gene product] [SIGNOR; PMID 34199813]
11. RPS27A+UBE2C complex activates [this gene product] [SIGNOR; PMID 34199813]
12. RPS27A+UBE2D1 complex activates [this gene product] [SIGNOR; PMID 34199813]
13. RPS27A+UBE2D2 complex activates [this gene product] [SIGNOR; PMID 34199813]
14. RPS27A+UBE2D3 complex activates [this gene product] [SIGNOR; PMID 34199813]
15. RPS27A+UBE2D4 complex activates [this gene product] [SIGNOR; PMID 34199813]
16. RPS27A+UBE2E1 complex activates [this gene product] [SIGNOR; PMID 34199813]
17. RPS27A+UBE2E2 complex activates [this gene product] [SIGNOR; PMID 34199813]
18. RPS27A+UBE2E3 complex activates [this gene product] [SIGNOR; PMID 34199813]
19. RPS27A+UBE2G1 complex activates [this gene product] [SIGNOR; PMID 34199813]
20. RPS27A+UBE2G2 complex activates [this gene product] [SIGNOR; PMID 34199813]
21. RPS27A+UBE2H complex activates [this gene product] [SIGNOR; PMID 34199813]
22. RPS27A+UBE2I complex activates [this gene product] [SIGNOR; PMID 34199813]
23. RPS27A+UBE2J1 complex activates [this gene product] [SIGNOR; PMID 34199813]
24. RPS27A+UBE2J2 complex activates [this gene product] [SIGNOR; PMID 34199813]
25. RPS27A+UBE2K complex activates [this gene product] [SIGNOR; PMID 34199813]
26. RPS27A+UBE2L3 complex activates [this gene product] [SIGNOR; PMID 34199813]
27. RPS27A+UBE2L5 complex activates [this gene product] [SIGNOR; PMID 34199813]
28. RPS27A+UBE2L6 complex activates [this gene product] [SIGNOR; PMID 34199813]
29. RPS27A+UBE2M complex activates [this gene product] [SIGNOR; PMID 34199813]
30. RPS27A+UBE2N complex activates [this gene product] [SIGNOR; PMID 34199813]
31. RPS27A+UBE2NL complex activates [this gene product] [SIGNOR; PMID 34199813]
32. RPS27A+UBE2Q1 complex activates [this gene product] [SIGNOR; PMID 34199813]
33. RPS27A+UBE2Q2 complex activates [this gene product] [SIGNOR; PMID 34199813]
34. RPS27A+UBE2R2 complex activates [this gene product] [SIGNOR; PMID 34199813]
35. RPS27A+UBE2S complex activates [this gene product] [SIGNOR; PMID 34199813]
36. RPS27A+UBE2T complex activates [this gene product] [SIGNOR; PMID 34199813]
37. RPS27A+UBE2U complex activates [this gene product] [SIGNOR; PMID 34199813]
38. RPS27A+UBE2V1 complex activates [this gene product] [SIGNOR; PMID 34199813]
39. RPS27A+UBE2V2 complex activates [this gene product] [SIGNOR; PMID 34199813]
40. RPS27A+UBE2W complex activates [this gene product] [SIGNOR; PMID 34199813]
41. RPS27A+UBE2Z complex activates [this gene product] [SIGNOR; PMID 34199813]
42. RSPO4 (R-spondin-4) acts on [this gene product] [CellCall, Cellinker; PMID 29405118]
43. UBA52+UBE2A complex activates [this gene product] [SIGNOR; PMID 34199813]
44. UBA52+UBE2B complex activates [this gene product] [SIGNOR; PMID 34199813]
45. UBA52+UBE2C complex activates [this gene product] [SIGNOR; PMID 34199813]
46. UBA52+UBE2D1 complex activates [this gene product] [SIGNOR; PMID 34199813]
47. UBA52+UBE2D2 complex activates [this gene product] [SIGNOR; PMID 34199813]
48. UBA52+UBE2D3 complex activates [this gene product] [SIGNOR; PMID 34199813]
49. UBA52+UBE2D4 complex activates [this gene product] [SIGNOR; PMID 34199813]
50. UBA52+UBE2E1 complex activates [this gene product] [SIGNOR; PMID 34199813]
51. UBA52+UBE2E2 complex activates [this gene product] [SIGNOR; PMID 34199813]
52. UBA52+UBE2E3 complex activates [this gene product] [SIGNOR; PMID 34199813]
53. UBA52+UBE2G1 complex activates [this gene product] [SIGNOR; PMID 34199813]
54. UBA52+UBE2G2 complex activates [this gene product] [SIGNOR; PMID 34199813]
55. UBA52+UBE2H complex activates [this gene product] [SIGNOR; PMID 34199813]
56. UBA52+UBE2I complex activates [this gene product] [SIGNOR; PMID 34199813]
57. UBA52+UBE2J1 complex activates [this gene product] [SIGNOR; PMID 34199813]
58. UBA52+UBE2J2 complex activates [this gene product] [SIGNOR; PMID 34199813]
59. UBA52+UBE2K complex activates [this gene product] [SIGNOR; PMID 34199813]
60. UBA52+UBE2L3 complex activates [this gene product] [SIGNOR; PMID 34199813]
61. UBA52+UBE2L5 complex activates [this gene product] [SIGNOR; PMID 34199813]
62. UBA52+UBE2L6 complex activates [this gene product] [SIGNOR; PMID 34199813]
63. UBA52+UBE2M complex activates [this gene product] [SIGNOR; PMID 34199813]
64. UBA52+UBE2N complex activates [this gene product] [SIGNOR; PMID 34199813]
65. UBA52+UBE2NL complex activates [this gene product] [SIGNOR; PMID 34199813]
66. UBA52+UBE2Q1 complex activates [this gene product] [SIGNOR; PMID 34199813]
67. UBA52+UBE2Q2 complex activates [this gene product] [SIGNOR; PMID 34199813]
68. UBA52+UBE2R2 complex activates [this gene product] [SIGNOR; PMID 34199813]
69. UBA52+UBE2S complex activates [this gene product] [SIGNOR; PMID 34199813]
70. UBA52+UBE2T complex activates [this gene product] [SIGNOR; PMID 34199813]
71. UBA52+UBE2U complex activates [this gene product] [SIGNOR; PMID 34199813]
72. UBA52+UBE2V1 complex activates [this gene product] [SIGNOR; PMID 34199813]
73. UBA52+UBE2V2 complex activates [this gene product] [SIGNOR; PMID 34199813]
74. UBA52+UBE2W complex activates [this gene product] [SIGNOR; PMID 34199813]
75. UBA52+UBE2Z complex activates [this gene product] [SIGNOR; PMID 34199813]
76. UBB+UBE2A complex activates [this gene product] [SIGNOR; PMID 34199813]
77. UBB+UBE2B complex activates [this gene product] [SIGNOR; PMID 34199813]
78. UBB+UBE2C complex activates [this gene product] [SIGNOR; PMID 34199813]
79. UBB+UBE2D1 complex activates [this gene product] [SIGNOR; PMID 34199813]
80. UBB+UBE2D2 complex activates [this gene product] [SIGNOR; PMID 34199813]
81. UBB+UBE2D3 complex activates [this gene product] [SIGNOR; PMID 34199813]
82. UBB+UBE2D4 complex activates [this gene product] [SIGNOR; PMID 34199813]
83. UBB+UBE2E1 complex activates [this gene product] [SIGNOR; PMID 34199813]
84. UBB+UBE2E2 complex activates [this gene product] [SIGNOR; PMID 34199813]
85. UBB+UBE2E3 complex activates [this gene product] [SIGNOR; PMID 34199813]
86. UBB+UBE2G1 complex activates [this gene product] [SIGNOR; PMID 34199813]
87. UBB+UBE2G2 complex activates [this gene product] [SIGNOR; PMID 34199813]
88. UBB+UBE2H complex activates [this gene product] [SIGNOR; PMID 34199813]
89. UBB+UBE2I complex activates [this gene product] [SIGNOR; PMID 34199813]
90. UBB+UBE2J1 complex activates [this gene product] [SIGNOR; PMID 34199813]
91. UBB+UBE2J2 complex activates [this gene product] [SIGNOR; PMID 34199813]
92. UBB+UBE2K complex activates [this gene product] [SIGNOR; PMID 34199813]
93. UBB+UBE2L3 complex activates [this gene product] [SIGNOR; PMID 34199813]
94. UBB+UBE2L5 complex activates [this gene product] [SIGNOR; PMID 34199813]
95. UBB+UBE2L6 complex activates [this gene product] [SIGNOR; PMID 34199813]
96. UBB+UBE2M complex activates [this gene product] [SIGNOR; PMID 34199813]
97. UBB+UBE2N complex activates [this gene product] [SIGNOR; PMID 34199813]
98. UBB+UBE2NL complex activates [this gene product] [SIGNOR; PMID 34199813]
99. UBB+UBE2Q1 complex activates [this gene product] [SIGNOR; PMID 34199813]
100. UBB+UBE2Q2 complex activates [this gene product] [SIGNOR; PMID 34199813]
101. UBB+UBE2R2 complex activates [this gene product] [SIGNOR; PMID 34199813]
102. UBB+UBE2S complex activates [this gene product] [SIGNOR; PMID 34199813]
103. UBB+UBE2T complex activates [this gene product] [SIGNOR; PMID 34199813]
104. UBB+UBE2U complex activates [this gene product] [SIGNOR; PMID 34199813]
105. UBB+UBE2V1 complex activates [this gene product] [SIGNOR; PMID 34199813]
106. UBB+UBE2V2 complex activates [this gene product] [SIGNOR; PMID 34199813]
107. UBB+UBE2W complex activates [this gene product] [SIGNOR; PMID 34199813]
108. UBB+UBE2Z complex activates [this gene product] [SIGNOR; PMID 34199813]
109. UBC+UBE2A complex activates [this gene product] [SIGNOR; PMID 34199813]
110. UBC+UBE2B complex activates [this gene product] [SIGNOR; PMID 34199813]
111. UBC+UBE2C complex activates [this gene product] [SIGNOR; PMID 34199813]
112. UBC+UBE2D1 complex activates [this gene product] [SIGNOR; PMID 34199813]
113. UBC+UBE2D2 complex activates [this gene product] [SIGNOR; PMID 34199813]
114. UBC+UBE2D3 complex activates [this gene product] [SIGNOR; PMID 34199813]
115. UBC+UBE2D4 complex activates [this gene product] [SIGNOR; PMID 34199813]
116. UBC+UBE2E1 complex activates [this gene product] [SIGNOR; PMID 34199813]
117. UBC+UBE2E2 complex activates [this gene product] [SIGNOR; PMID 34199813]
118. UBC+UBE2E3 complex activates [this gene product] [SIGNOR; PMID 34199813]
119. UBC+UBE2G1 complex activates [this gene product] [SIGNOR; PMID 34199813]
120. UBC+UBE2G2 complex activates [this gene product] [SIGNOR; PMID 34199813]
121. UBC+UBE2H complex activates [this gene product] [SIGNOR; PMID 34199813]
122. UBC+UBE2I complex activates [this gene product] [SIGNOR; PMID 34199813]
123. UBC+UBE2J1 complex activates [this gene product] [SIGNOR; PMID 34199813]
124. UBC+UBE2J2 complex activates [this gene product] [SIGNOR; PMID 34199813]
125. UBC+UBE2K complex activates [this gene product] [SIGNOR; PMID 34199813]
126. UBC+UBE2L3 complex activates [this gene product] [SIGNOR; PMID 34199813]
127. UBC+UBE2L5 complex activates [this gene product] [SIGNOR; PMID 34199813]
128. UBC+UBE2L6 complex activates [this gene product] [SIGNOR; PMID 34199813]
129. UBC+UBE2M complex activates [this gene product] [SIGNOR; PMID 34199813]
130. UBC+UBE2N complex activates [this gene product] [SIGNOR; PMID 34199813]
131. UBC+UBE2NL complex activates [this gene product] [SIGNOR; PMID 34199813]
132. UBC+UBE2Q1 complex activates [this gene product] [SIGNOR; PMID 34199813]
133. UBC+UBE2Q2 complex activates [this gene product] [SIGNOR; PMID 34199813]
134. UBC+UBE2R2 complex activates [this gene product] [SIGNOR; PMID 34199813]
135. UBC+UBE2S complex activates [this gene product] [SIGNOR; PMID 34199813]
136. UBC+UBE2T complex activates [this gene product] [SIGNOR; PMID 34199813]
137. UBC+UBE2U complex activates [this gene product] [SIGNOR; PMID 34199813]
138. UBC+UBE2V1 complex activates [this gene product] [SIGNOR; PMID 34199813]
139. UBC+UBE2V2 complex activates [this gene product] [SIGNOR; PMID 34199813]
140. UBC+UBE2W complex activates [this gene product] [SIGNOR; PMID 34199813]
141. UBC+UBE2Z complex activates [this gene product] [SIGNOR; PMID 34199813]
142. AR (Androgen receptor) regulates transcription of [this gene product] [HTRIdb; PMID 20610535]
143. FOXP3 (Forkhead box protein P3) regulates transcription of [this gene product] [HTRIdb; PMID 20554955]
144. hsa-miR-146b-5p targets the mRNA of [this gene product] [miRTarBase; PMID 25547151, 26549292]
145. Binding partners, no direction known: GFI1B [HPRD, SPIKE; PMID 16713569]

Intercellular roles and location: cell surface, plasma membrane, plasma membrane transmembrane, receptor regulator, transmembrane, transmembrane predicted

Target: ZNRF3
Identifier: Q9ULT6
Protein name: E3 ubiquitin-protein ligase ZNRF3